Kinetic measurements of one enzymatic reaction
Bacillus subtilis: Acting on carbon-nitrogen bonds, other than peptide bonds (EC 3.5).
  forward direction; recombinant; pH 7.1, 30 °C; Km(Fructoseglycine 6-phosphate) 0.00016 M, kcat/Km(Fructoseglycine 6-phosphate) 410 M^-1 s^-1, concentration(unknown compound) 0.003 to 0.065 mg/ml, Vmax 1.667e-06 mol s^-1 g^-1
Also curated for: Bacillus subtilis EC 3.5 Acting on carbon-nitrogen bonds, other than peptide bonds (PMID 15556630); Escherichia coli EC 3.5 Acting on carbon-nitrogen bonds, other than peptide bonds (PMID 15556630).

Reaction: H2O + Fructoseglycine 6-phosphate <-> Glycine + Glucose 6-phosphate (SABIO-RK)